Regulon: MerR regulon
Species: Novosphingobium aromaticivorans DSM 12444
Database: RegPrecise 3
Biological process: Mercury resistance
Effector: Mercury ion, (Hg2+)
Regulator family: MerR
Regulator locus tag: Saro_2122
Regulog: MerR - Sphingomonadales
Regulator type: Transcription factor
Regulation mode: activator
Size: 1 genes in 1 operons
Method: comparative genomics reconstruction; positions are relative to the first gene's start codon

Regulated operons:
- grxC. Site: ACTCCGTACCATGGTACGCAAG at -36 (score 6). Genes: grxC (Saro_2123): Glutaredoxin.
